homospermidine biosynthesis II (MetaCyc pathway; reactions matched in BKMS-react)

1. 2 putrescine = sym-homospermidine + NH3 + H+
   enzyme: homospermidine synthase (EC 2.5.1.44)
   note: homospermidine synthase; natural substrates
   ids: KEGG R00018; MetaCyc 2.5.1.44-RXN; BRENDA BR29481
Gene names in square brackets are Swiss-Prot proteins with that EC number.